SynGO synapse annotation of Pin1
Organism: Mus musculus
Type: Gene Ontology causal activity model
Rationale: Background: Pin 1, or peptidyl-prolyl cis/trans isomerase (PPIase), isomerizes phospho-Serine/Threonine-Proline motifs. It does not act on protein ubiquitination, but may do so in an indirect manner via changes in protein conformation that makes Ubi-sites available for Ubi-ligases. Fig.4: PIN1 co-precipitates with Shank3 from synaptosomal preps. KD of PIN1 results in increased Shank3 ubiquitination (mouse, C57/BL6 cortical neurons at 21 DIV, shRNA) Fig.5 KD of PIN1 results in loss of Shank3 from synapses (mouse, C57/BL6 cortical neurons at 21 DIV, shRNA) Fig.6 Inhibition of PIN1 (PiB antagonist) changes the protein turnover of Shank3 and PSD-95 upon NMDAR stimulation (synaptic receptors). This is measured in cultured neurons, not synapses specifically; the NMDAR-stimulation is synaptic though.. Experimental description: mouse neurons are used in these experiments.
Gene products: Pin1

Annotated activities:
1. activity of Pin1 [PMID 28458925]
   part of: regulation protein catabolic process at postsynapse (occurs in glutamatergic synapse (part of cerebral cortex)) [PMID 28458925]